Eicosanoid synthesis
Organism: Danio rerio. WikiPathways WP1318.
This pathway was inferred from Homo sapiens pathway WP167(r21031)] with a 51% conversion rate.
Classified as: eicosanoid biosynthetic pathway

In biochemistry, eicosanoids are signaling molecules made by oxidation of twenty-carbon essential fatty acids, (EFAs). They exert complex control over many bodily systems, mainly in inflammation or immunity, and as messengers in the central nervous system.

Source: Wikipedia

Interactions:
- Cell Membrane -> Arachidonic acid
- Arachidonic acid -> 5-HPETE (promoted by (LOC791800 (alox5ap), DKEY-194N13.2 (alox5a)))
- Arachidonic acid -> 12-Hydroperoxy Eicosatetraenoic Acid
- Arachidonic acid -> 15-Hydroperoxy Eicosatetraenoic Acid (promoted by ALOX15B)
- Arachidonic acid -> Prostaglandin H2 (promoted by (ptgs1, ptgs2b))
- 5-HPETE -> Leukotriene A4 (promoted by (DKEY-194N13.2 (alox5a), LOC791800 (alox5ap)))
- 5-HPETE -> 5-HETE (promoted by Peroxidase?)
- Leukotriene A4 -> Leukotriene C4 (promoted by LOC567284)
- Leukotriene A4 -> Leukotriene B4 (promoted by lta4h)
- Leukotriene C4 -> Leukotriene D4 (promoted by GGT1 (ggt1a))
- Leukotriene D4 -> Leukotriene E4 (promoted by zgc:153024 (dpep1))
- 12-Hydroperoxy Eicosatetraenoic Acid -> 12-HETE (promoted by Peroxidase?)
- 15-Hydroperoxy Eicosatetraenoic Acid -> 15-HETE (promoted by Peroxidase?)
- Prostaglandin H2 -> Thromboxane A2 (promoted by tbxas1)
- Prostaglandin H2 -> Prostaglandin I2 (promoted by ptgisl)
- Prostaglandin H2 -> Prostaglandin D2 (promoted by PTGDS (ptgdsb.1))
- Prostaglandin H2 -> Prostaglandin E2 (promoted by (ptgesl (ptges2), ptges))
- Thromboxane A2 -> Thromboxane B2
- Thromboxane A2 -> Thromboxane A3
- Prostaglandin I2 -> 6-Keto-Prostaglandin F2-alpha
- Prostaglandin D2 -> Prostaglandin F2a (promoted by PGD2 11-ketoreduc)
- Prostaglandin E2 -> Prostaglandin F2a (promoted by PGE2 9-ketoreduc)

Also drawn, without a connecting line: (ALOX15, alox12); (PLA2G2A, pla2g6, IPLA2(GAMMA))

Genes and proteins (15): alox5ap, ptgdsb.1, ptges2, dpep1, ptgis, alox5a, tbxas1, ptgs1, ggt1a, pla2g6, ptges, lta4h, ptgs2b, LOC567284, alox12

Metabolites: 5-HETE, 5-HPETE, Prostaglandin H2, Leukotriene D4, Thromboxane B2, Prostaglandin I2, Prostaglandin D2, Leukotriene A4, Prostaglandin F2a, Leukotriene C4, Leukotriene E4, 12-HETE, 15-HETE, Thromboxane A2, Arachidonic acid, Leukotriene B4

References:
- Funk CD (2001) Prostaglandins and leukotrienes: advances in eicosanoid biology. Science. PMID 11729303